A human signalling or metabolic network element (an asterisk marks a variant)

[Definition]
FN1 -> (ITGA+ITGB) -> (SRC,PTK2) -> (PXN,CRK+BCAR1) -> (DOCK1+ELMO1) -> RAC

[Steps]
1. FN1 activates (ITGA+ITGB) ((ITGA1, ITGA2, ITGA2B, ITGA3, ITGA4, ITGA5, ITGA7, ITGA8, ITGA9, ITGA10, ITGA11, ITGAV)+(ITGB1, ITGB3, ITGB4, ITGB5, ITGB6, ITGB7, ITGB8)).
2. (ITGA+ITGB) activates (SRC,PTK2).
3. (SRC,PTK2) activates (PXN,CRK+BCAR1) (PXN, (CRK+BCAR1)).
4. (PXN,CRK+BCAR1) activates (DOCK1+ELMO1).
5. (DOCK1+ELMO1) activates RAC (RAC1, RAC2, RAC3).

[Genes]
FN1; fibronectin 1 (GeneID 2335)
ITGA1; integrin subunit alpha 1 (GeneID 3672)
ITGA2; integrin subunit alpha 2 (GeneID 3673)
ITGA2B; integrin subunit alpha 2b (GeneID 3674)
ITGA3; integrin subunit alpha 3 (GeneID 3675)
ITGA4; integrin subunit alpha 4 (GeneID 3676)
ITGA5; integrin subunit alpha 5 (GeneID 3678)
ITGA7; integrin subunit alpha 7 (GeneID 3679)
ITGA8; integrin subunit alpha 8 (GeneID 8516)
ITGA9; integrin subunit alpha 9 (GeneID 3680)
ITGA10; integrin subunit alpha 10 (GeneID 8515)
ITGA11; integrin subunit alpha 11 (GeneID 22801)
ITGAV; integrin subunit alpha V (GeneID 3685)
ITGB1; integrin subunit beta 1 (GeneID 3688)
ITGB3; integrin subunit beta 3 (GeneID 3690)
ITGB4; integrin subunit beta 4 (GeneID 3691)
ITGB5; integrin subunit beta 5 (GeneID 3693)
ITGB6; integrin subunit beta 6 (GeneID 3694)
ITGB7; integrin subunit beta 7 (GeneID 3695)
ITGB8; integrin subunit beta 8 (GeneID 3696)
SRC; SRC proto-oncogene, non-receptor tyrosine kinase (GeneID 6714)
PTK2; protein tyrosine kinase 2 (GeneID 5747)
PXN; paxillin (GeneID 5829)
CRK; CRK proto-oncogene, adaptor protein (GeneID 1398)
BCAR1; BCAR1 scaffold protein, Cas family member (GeneID 9564)
DOCK1; dedicator of cytokinesis 1 (GeneID 1793)
ELMO1; engulfment and cell motility 1 (GeneID 9844)
RAC1; Rac family small GTPase 1 (GeneID 5879)
RAC2; Rac family small GTPase 2 (GeneID 5880)
RAC3; Rac family small GTPase 3 (GeneID 5881)

Name of this network: ITGA/B-FAK-RAC signaling pathway
KEGG network element N01068, Homo sapiens
Type: Reference

[Network maps]
Pathogenic Escherichia coli (nt06180)
Salmonella (nt06181)
Shigella (nt06182)
Yersinia (nt06183)

[Pathways]
Regulation of actin cytoskeleton (hsa04810)
Focal adhesion (hsa04510)

[References]
Guan X et al. Rho GTPases and related signaling complexes in cell migration and invasion. Exp Cell Res 388:111824 (2020) doi:10.1016/j.yexcr.2020.111824
Lawson CD and Burridge K. The on-off relationship of Rho and Rac during integrin-mediated adhesion and cell migration. Small GTPases 5:e27958 (2014) doi:10.4161/sgtp.27958
Huveneers S and Danen EH. Adhesion signaling - crosstalk between integrins, Src and Rho. J Cell Sci 122:1059-69 (2009) doi:10.1242/jcs.039446
